Automatic matches of the figure's words to Homo sapiens gene names (unchecked): F11, PTCRA, REG1A, INVS, LMLN

Caption: Links between ESRs and regulation of the Ysc-Yop T3SS in Y. pseudotuberculosis. CpxR~P down-regulates genes encoding components of the Ysc-Yop system by binding directly to their promoters. It also inhibits expression of the gene encoding the master positive regulator of the ysc-yop genes, lcrF, by the same mechanism. CpxR~P also represses expression of the genes encoding invasin (inv) and its positive regulator RovA. This further inhibits the function of the Ysc-Yop system by compromising the attachment to host cells that is required for efficient Yop delivery. It is not yet known what drives the phosphorylation of CpxR in this situation. Some evidence supports a role for elevated acetyl phosphate generated by the phosphotransacetylase (Pta)—acetate kinase (AtkA) pathway under as yet unknown metabolic conditions. It is also possible that envelope stress caused by assembly of the Ysc-Yop T3SS is sensed by CpxA, which then phosphorylates CpxR. RpoE has been implicated in positively regulating the Ysc-Yop T3SS although the mechanism remains unexplored. OM, outer membrane; IM, inner (cytoplasmic) membrane.
Paper: Links between type III secretion and extracytoplasmic stress responses in Yersinia. Josué Flores-Kim, et al. Front Cell Infect Microbiol. 2012;2:125. PMC3467454, F2
Pathway figure: Links between ESRs and regulation of the Ysc-Yop T3SS in Y
